MNXR163150: Transport of TyrThr, Extracellular

Reaction: PMF (MNXM01) [side 1] + Tyrosyl-Threonine (MNXM744967) [side 1] = PMF (MNXM01) [side 2] + Tyrosyl-Threonine (MNXM744967) [side 2]
Mass and charge balanced. Transport between compartments.
Compounds:
- PMF (MNXM01; mnx:PMF), H, charge 1, SMILES [H+]
- Tyrosyl-Threonine (MNXM744967; biggM:tyrthr), C13H18N2O5, charge 0, SMILES C[C@@H](O)[C@H](NC(=O)[C@H](N)CC1=CC=C(O)C=C1)C(=O)O

The same reaction in each source database:
- BiGG TYRTHRt (Transport of TyrThr, Extracellular): H+ [cytosol] + Tyrosyl-Threonine [cytosol] = H+ [extracellular] + Tyrosyl-Threonine [extracellular]
- VMH TYRTHRt: h [extracellular] + Tyrosyl-Threonine [extracellular] => h [cytosol] + Tyrosyl-Threonine [cytosol]
